Pathway: adenosylcobalamin biosynthesis
Organism: Rhizobium rhizogenes (strain K84 / ATCC BAA-868) (Agrobacterium radiobacter)

Class: Cofactor biosynthesis

Member: Cobyric acid synthase, gene cobQ (Arad_2802), UniProt B9JGD3
  Function: Catalyzes amidations at positions B, D, E, and G on adenosylcobyrinic A,C-diamide. NH(2) groups are provided by glutamine, and one molecule of ATP is hydrogenolyzed for each amidation.
  Evidence for the pathway: by sequence model

Sub-pathway: adenosylcobalamin from cob(II)yrinate a,c-diamide
Step 7 of 7: Adenosylcobinamide-GDP ribazoletransferase, gene cobS (Arad_2734), UniProt B9JG16, EC 2.7.8.26
  alpha-ribazole + adenosylcob(III)inamide-GDP = adenosylcob(III)alamin + GMP + H(+) [RHEA:16049]
  alpha-ribazole 5'-phosphate + adenosylcob(III)inamide-GDP = adenosylcob(III)alamin 5'-phosphate + GMP + H(+) [RHEA:23560]
  Cofactors: Mg(2+)
  Location: Cell inner membrane; Multi-pass membrane protein
  Evidence for the pathway: by sequence model
